Fe deficiency responses in photosynthetic organisms
Regulation of Iron Homeostasis and Use in Chloroplasts. Gretchen E. Kroh, et al. Int J Mol Sci. 2020 May;21(9):3395. PMC7247011, F5

Regulation of Fe deficiency responses in photosynthetic organisms. (a) Regulation of Fe deficiency responses in Cyanobacteria. Fe Uptake Regulator (Fur) is the master regulator of Fe responses and acts as a transcriptional repressor under sufficient Fe. Fur represses the Fe uptake machinery as well as Iron Stress Induced protein A (IsiA). During Fe deficiency Fur is degraded by the protease complex, Filamentous H 1/3 (ftsH1/ftsH3). The expression of the Sulfur Utilization Factor (suf) operon is fine-tuned by the combined action of SufR and the small RNA called Iron Stress Activated RNA 1 (IsaR1). SufR protein, when bound to an Fe–S cluster, represses the suf scaffold to avoid excess Fe–S formation. IsaR1 is induced by Fe deficiency and represses transcripts for the sufBCD scaffold during Fe deficiency together with Cytochrome-b6f (Cyt-b6f) complex and Ferredoxin (Fd1). Ferredoxin C2 (FdC2) is hypothesized to regulate IsiA. (b) Regulation of Fe deficiency adjustment in Chlamydomonas. The Fe uptake machinery is regulated transcriptionally by Fe-responsive Elements in the promoters of the genes for the ferric iron permease (FTR1) and Ferric Oxidase 1 (FOX1) and by phosphorylation via the Mitogen Activated Protein Kinase (MAPK) pathway. Light Harvesting Complex A3 (Lhca3) undergoes N-terminal processing (N-TP) during Fe deficiency. Translation of PsaA1 (TAA1) stabilizes PSI under normal Fe conditions but the TAA1 protein is degraded during Fe deficiency, but TAA1 mRNA remains. (c) Regulation of Fe deficiency acclimation in the chloroplast. Fe deficiency responses are regulated by Basic Helix Loop Helix (bHLH) transcription factors, and possibly Ethylene Response Factor (ERF) transcription factors. The bHLH transcription factors, IAA-Leucine Resistant 3 (ILR3) and Popeye (PYE) interact to repress ferritin (FER) and NEET. The ubiquitin ligase, Brutus (BTS) negatively regulates bHLH transcription factors. Iron Dependent Regulatory Sequence (IDRS) elements in the promoter of Ferritin (FER1) mRNA repress FER expression under Fe deficiency. The PAP/SAL signaling pathway may influence responses to Fe deficiency. 3′-phosphoadenosine 5′-phosphate (PAP) is a signaling molecule that can move between cellular compartments and inhibit exonucleases (XRNs). SAL1 enzyme regulates levels of PAP. XRNs can degrade Ethylene Response Factor 1 (ERF1) mRNA resulting in less ERF1 protein accumulation. Targets of ERF1 in Fe deficiency have not presently been identified. During Fe deficiency, the Ironman/Fe Uptake Inducing Peptide (IMA/FEP) signaling peptides are transported in the phloem in order to signal upregulation of Fe uptake in the root.

Possible Homo sapiens genes, matched automatically to the figure's text: FES, PC, C2, AA1, FER
